Diseases of DNA repair

Organism: Homo sapiens
Source: Reactome R-HSA-9675135

Parent pathway: Disease
Contains the pathways:
- Diseases of Base Excision Repair
- Diseases of DNA Double-Strand Break Repair
- Diseases of Mismatch Repair (MMR)

Germline and somatic defects in genes that encode proteins that participate in DNA repair give rise to genetic instability that can lead to malignant transformation or trigger cellular senescence or apoptosis. Germline defects in DNA repair genes are an underlying cause of familial cancer syndromes and premature ageing syndromes. Somatic defects in DNA repair genes are frequently found in tumors. For review, please refer to Tiwari and Wilson 2019.
We have so far annotated diseases of mismatch repair, diseases of base excision repair and diseases of DNA double-strand break repair.
Defects in mammalian DNA mismatch repair (MMR) genes (MLH1, PMS2, MSH2, and MSH6) result in microsatellite instability (MSI) and reduced fidelity during replication and repair steps. Defective variants of MMR genes are associated with sporadic cancers with hypermutation phenotypes as well as hereditary cancer syndromes such as Lynch syndrome (hereditary non-polyposis colorectal cancer) and constitutional mismatch repair deficiency syndrome (CMMRD). MSI is an important predictor of sensitivity to cancer immunotherapy as the high mutational burden renders MSI tumors immunogenic and sensitive to programmed cell death-1 (PD-1) immune checkpoint inhibitors (Mandal et al. 2019). For review, please refer to Pena-Diaz and Rasmussen 2016, Sijmons and Hofstra 2016, Tabori et al. 2017, Baretti and Le 2018.
Germline mutations, single nucleotide polymorphisms (SNPs) and somatic mutations in several genes involved in base excision repair (BER), a DNA repair pathway where a damaged DNA base is excised and replaced with a correct base, are involved in the development of cancer and several oxidative stress-related diseases. For review, please refer to Fu et al. 2012, Fletcher and Houlston 2010, Brenerman et al. 2014, Patrono et al. 2014, and D'Errico et al. 2017.
Germline mutations in genes involved in repair of DNA double-strand breaks (DSBs) are the underlying cause of several cancer predisposition syndromes, some of which also encompass developmental disorders associated with immune dysfunction, radiosensitivity and neurodegeneration. Somatic mutations in genes involved in DSB repair also occur in sporadic cancers. For review, please refer to McKinnon and Caldecott 2007, Keijzers et al. 2017, and Jachimowicz et al. 2019.
Evidence (PubMed): 26746812, 28572265, 20414203, 27932076, 26708048, 31116084, 29669262, 29117491, 22237395, 31374202, 25355293, 31048490, 25493225, 17887919

Genes (sub-pathways included) (51): ATM, ATR, ATRIP, BARD1, BLM, BRCA1, BRCA2, BRIP1, DNA2, EXO1, HUS1, KAT5, MLH1, MRE11, MSH2, MSH3, MSH6, MUTYH, NBN, NEIL1, NEIL3, NTHL1, OGG1, PALB2, PMS2, RAD1, RAD17, RAD50, RAD51, RAD51AP1, RAD51B, RAD51C, RAD51D, RAD9A, RAD9B, RBBP8, RFC2, RFC3, RFC4, RFC5, RHNO1, RMI1, RMI2, RPA1, RPA2, RPA3, SEM1, TOP3A, TOPBP1, WRN, XRCC2